MNXR145180: Heterodisulphide reductase

Reaction: 2.22044604925031e-16 PMF [side 1] + Heterodisulfide [side 2] + Methanophenazine (reduced) [side 2] = 2.22044604925031e-16 PMF [side 2] + coenzyme M [side 2] + Methanophenazine (oxidized) [side 2] + coenzyme B [side 2]
Not balanced or not checked. Transport between compartments.

The same reaction in each source database:
- ModelSEED rxn10557 (Heterodisulphide reductase; HDR): heterodisulfide [inside] + methanophenazine (reduced) [inside] = 2.220446049250313e-16 H+ [inside] + 2.220446049250313e-16 H+ [outside] + CoM [inside] + HTP [inside] + methanophenazine (oxidized) [inside]
